regulation of carbohydrate utilization (GO:0043610)
Organism: Schizosaccharomyces pombe
Type: Gene Ontology causal activity model
need to add evidence

Activities:
1. protein complex scaffold activity, enabled by ste20 [sequence orthology: GO_REF:0000024]
   occurs in: cell cortex [PMID 31477575]
   part of: TORC2 signaling [PMID 18235227, PMID 22645648]
   is constitutively upstream of step 2 (tor1 protein serine/threonine kinase activity) [no data found: GO_REF:0000015]

2. protein serine/threonine kinase activity, enabled by tor1 [direct assay, mutant phenotype: PMID 12805221, PMID 24247430, PMID 24928510, PMID 28264193]
   occurs in: cell cortex [GO_REF:0000111]
   part of: TORC2 signaling (part of regulation of carbohydrate utilization (part of cellular response to starvation)) [PMID 18235227, PMID 22645648]
   directly positively regulates (+) step 3 (gad8 protein serine/threonine kinase activity) [direct assay, mutant phenotype: PMID 12805221, PMID 24247430, PMID 24928510, PMID 28264193]

3. protein serine/threonine kinase activity, enabled by gad8 [direct assay, experimental, mutant phenotype: PMID 12805221, PMID 18235227, PMID 21035342, PMID 24247430, PMID 24344203, PMID 24928510, PMID 25590601, PMID 29079657]
   occurs in: cytoplasm [PMID 21035342]
   part of: regulation of carbohydrate utilization (part of cellular response to nitrogen starvation) [PMID 25590601]
   is causally upstream of, negative effect (-) step 4 (aly3 protein-macromolecule adaptor activity) [biological aspect of ancestor, direct assay, experimental, mutant phenotype: GO_REF:0000033, PMID 12805221, PMID 18235227, PMID 21035342, PMID 24247430, PMID 24344203, PMID 24928510, PMID 25590601, PMID 29079657]

4. protein-macromolecule adaptor activity, enabled by aly3 [biological aspect of ancestor, genetic interaction: GO_REF:0000033, PMID 34028542]
   input: ght5 [PMID 34028542]
   occurs in: plasma membrane [GO_REF:0000033]
   part of: clathrin-dependent endocytosis [GO_REF:0000024]

Gene products: aly3, gad8, ght5, ste20, tor1